netoglitazone
Mus musculus, Comparative Toxicogenomics Database, MeSH C115174

Effects on cell and tissue processes:
- netoglitazone promotes the reaction [[[1-Methyl-3-isobutylxanthine co-treated with INS1 protein] affects cellular lipid metabolic process] which results in increased abundance of Lipids], in 3T3-L1 Cells (PMID 34323617)
- netoglitazone promotes the reaction [[[Dexamethasone co-treated with 1-Methyl-3-isobutylxanthine co-treated with INS1 protein] affects cellular lipid metabolic process] which results in increased abundance of Lipids], in 3T3-L1 Cells (PMID 34323617)
- netoglitazone promotes the reaction [[[Dexamethasone co-treated with 1-Methyl-3-isobutylxanthine co-treated with INS1 protein] affects cellular lipid metabolic process] which results in increased abundance of Lipids], in Skull, Bone Marrow, Stromal Cells, Cell Line (PMID 34323617)
